LSM5 (LSM5 homolog, U6 small nuclear RNA associated (S. cerevisiae))
Signalling relations curated in SPIKE. Organism: Homo sapiens.

Interacts with: LSM2 (IP) [PMID 16189514]; EXOSC5 (IP) [PMID 16189514]; LSM7 (Y2H) [PMID 17145710]; LSM6 (IP) [PMID 16189514]; HNRNPD (Y2H) [PMID 17145710]; SMN1 (IP) [PMID 16189514]; SNRPE (IP) [PMID 16189514]; LSM1 (IP) [PMID 16189514]; LSM4 (IP) [PMID 16189514]; LSM3 (IP) [PMID 16189514]